Metabolic map of differentially expressed genes in carbon and energy metabolism of Drosophila paulistorum
The effect of Wolbachia on gene expression in Drosophila paulistorum and its implications for symbiont-induced host speciation. Guilherme C. Baião, et al. BMC Genomics. 2019;20:465. PMC6555960, F4

Metabolic map of differentially expressed genes in carbon and energy metabolism of Drosophila paulistorum. Upregulated genes are shown in green and downregulated genes in blue. DE genes from all conditions of the OR semispecies are represented. Green box: TCA cycle. Yellow box: Glycine and serine metabolism. Blue box: pentose phosphate pathway. The figure is redrawn based on KEGG map01200
